Regulon: SamR regulon
Organism: Xylella fastidiosa 9a5c
Source: RegPrecise 3
Regulator type: Transcription factor
Regulation mode: repressor
Size: 6 genes in 5 operons
Method: comparative genomics reconstruction; positions are relative to the first gene's start codon
Biological process: Methionine metabolism
Effector: S-adenosylmethionine
Regulator family: ArsR
Regulator locus tag: XF1617
Regulog: SamR - Xanthomonadales

Regulated operons:
- metX2-metB. Site: ATCTTTCTATCCGTATGGAGAGAT at -249 (score 6.7). Genes: metX2 (XF0863): Homoserine O-acetyltransferase (EC 2.3.1.31); metB (XF0864): Cystathionine gamma-synthase (EC 2.5.1.48).
- metE. Site: ATCGCTATATCTGGATGAAGCGAT at -408 (score 5.7). Genes: metE (XF2272): 5-methyltetrahydropteroyltriglutamate--homocysteine methyltransferase (EC 2.1.1.14).
- metF2. Site: TCACATTCATCCGGATGAAGAGAT at -55 (score 5). Genes: metF2 (XF1121): 5,10-methylenetetrahydrofolate reductase (EC 1.5.1.20).
- metK. Site: ATCTTTTCATTCGAATTAAGGGAT at -33 (score 6.5). Genes: metK (XF0392): S-adenosylmethionine synthetase (EC 2.5.1.6).
- samR. Site: ATCTCTGTATCGAGATATAGACAT at -28 (score 5.8). Genes: samR (XF1617): Transcriptional regulator of methionine metabolism, ArsR family.
